Text mining of the figure suggests these Homo sapiens genes: TIAM1, RAC1, NRCAM, PAK3, PAK2, PAK1, LIMK1, LIMK2, SEMA3F, RHOA, ROCK1, ROCK2

Caption: Postulated Dual Signaling Pathway for Sema3F-induced Spine Pruning through Rac1 and RhoA.Sema3F induced signaling begins with binding between the NrCAM-Npn2-PlexA3 holoreceptor and ligand Sema3F. Sema3F induces clustering and conformational changes that initiates the RapGAP activity of the intracellular portion of PlexA3, leading to the inactivation of Rap1. It is speculated that a Rap-dependent RhoGAP is inactivated allowing RhoA-GTP to be active. GTP-bound RhoA binds ROCK1/2 which then activates Myosin II by phosphorylating the myosin light chain (MLC). Phosphorylated MLC II induces actomyosin contraction which may create tension that leads to actin depolymerization. To provide the framework necessary for contractile force, Tiam1 is recruited to exchange GDP for GTP on Rac1. Rac1 then activates PAK1-3. PAK can then phosphorylate LIMK1/2, which phosphorylates Cofilin1, inactivating it. Cofilin inactivation leads to elongation of actin filaments providing the framework for tension generation.
Paper: Semaphorin3F Drives Dendritic Spine Pruning through Rho-GTPase Signaling. Bryce W. Duncan, et al. Mol Neurobiol. ;58(8):3817-3834. PMC8555654, F6
Pathway figure: Semaphorin3F Drives Dendritic Spine Pruning through Rho-GTPase Signaling
